Sigmulon: sigma70 sigmulon (part 2 of 7)
Species: Escherichia coli K-12 MG1655
Database: RegulonDB 14.5

Promoters:
- yafLp6; -35 box TTAACT; -10 box TATAAT; weak evidence; PMID 14529615
- rayTp8; -35 box TTGCCA; -10 box TACCGT; weak evidence; PMID 14529615
- proBp8; -35 box TTGTTA; -10 box TAATAT; weak evidence; PMID 14529615
- insHp5; -35 box TTGCAT; -10 box TATGGA; weak evidence; PMID 14529615
- mmuPp5; -35 box TTGCAT; -10 box TAACAA; weak evidence; PMID 14529615
- mmuPp7; -35 box TTGCAT; -10 box TATAAC; weak evidence; PMID 14529615
- yagEp3; -35 box TTACCT; -10 box TATGAT; weak evidence; PMID 14529615
- yagEp8; -35 box TTAAAT; -10 box TATAAT; weak evidence; PMID 14529615
- yagGp6; -35 box TTTAAA; -10 box TATCGT; weak evidence; PMID 14529615
- yagGp7; -35 box TTGCTG; -10 box TACACT; weak evidence; PMID 14529615
- yagIp1; -35 box TTGATT; -10 box TACGTT; weak evidence; PMID 14529615
- yagKp6 (first gene yagK, CP4-6 prophage; uncharacterized protein YagK); -35 box TTAGAT; -10 box TATAAT; weak evidence; PMID 14529615
- yagLp7; -35 box TTACCA; -10 box TATGCT; weak evidence; PMID 14529615
- yagNp3; -35 box TTGATT; -10 box CAAAAT; weak evidence; PMID 14529615
- yagNp5; -35 box TTGATT; -10 box TACAAA; weak evidence; PMID 14529615
- yagNp8; -35 box TTAAAA; -10 box TATCAT; weak evidence; PMID 14529615
- ecpAp (first gene ecpA, common pilus major subunit); -35 box TTGAAA; -10 box TATACC; weak evidence; PMID 14529615
- matAp7; -35 box TTGAAT; -10 box GACACT; weak evidence; PMID 14529615
- matAp9; -35 box TTTAAG; -10 box TAAACT; weak evidence; PMID 14529615
- matAp10; -35 box TTGACA; -10 box TAAATT; weak evidence; PMID 14529615
- ykgBp4; -35 box ATACCA; -10 box TATAAT; weak evidence; PMID 14529615
- ykgBp7; -35 box ATGGCA; -10 box TAAAAT; weak evidence; PMID 14529615
- ykgBp9; -35 box TTAAAA; -10 box TATTAT; weak evidence; PMID 14529615
- ykgBp10; -35 box TTGATA; -10 box TATTGT; weak evidence; PMID 14529615
- ykgCp4; -35 box TTGATT; -10 box TAAATA; weak evidence; PMID 14529615
- ykgDp2; -35 box TTGATG; -10 box TAAGAT; weak evidence; PMID 14529615
- ykgDp3; -35 box TTGATA; -10 box TATTTT; weak evidence; PMID 14529615
- ykgEp7; -35 box TTGTCA; -10 box TATGTT; weak evidence; PMID 14529615
- ykgEp8; -35 box TTGCAT; -10 box TATCAT; weak evidence; PMID 14529615
- ykgEp9; -35 box TTGCAT; -10 box GATTAT; weak evidence; PMID 14529615
- betAp7; -35 box TTGAGA; -10 box TATTCT; weak evidence; PMID 14529615
- yahCp5; -35 box TTCACT; -10 box TATAGT; weak evidence; PMID 14529615
- xtpAp (first gene xtpA, putative transcriptional regulator XtpA); -35 box TTGACA; -10 box CATAAT; weak evidence; PMID 14529615, 35081614
- yaiOp4; -35 box TTCACG; -10 box TATTAT; weak evidence; PMID 14529615
- yaiSp12; -35 box TTGCTT; -10 box TAACAT; weak evidence; PMID 14529615
- yaiSp14; -35 box TTGACA; -10 box TACAAT; weak evidence; PMID 14529615
- hemBp7; -35 box TTAAAA; -10 box TAAAAT; weak evidence; PMID 14529615
- yaiVp4; -35 box TTCACT; -10 box TAATCT; weak evidence; PMID 14529615
- yaiYp5; -35 box TTGCCA; -10 box GAAGAT; weak evidence; PMID 14529615
- yaiYp6; -35 box TTAACG; -10 box TATTCT; weak evidence; PMID 14529615
- yaiZp6; -35 box TTGTCA; -10 box TAAATT; weak evidence; PMID 14529615
- yaiIp6; -35 box TTGATA; -10 box TAAACA; weak evidence; PMID 14529615
- makp4; -35 box TTGCCA; -10 box TACGCT; weak evidence; PMID 14529615
- yajDp5; -35 box TTGAAA; -10 box GATTTT; weak evidence; PMID 14529615
- cyoEp3; -35 box TTGTCT; -10 box TATCCT; weak evidence; PMID 14529615
- ybaVp3; -35 box TTGAAG; -10 box TAAAGA; weak evidence; PMID 14529615
- ffsp6; -35 box TTGCCA; -10 box GAATCT; weak evidence; PMID 14529615
- ffsp7; -35 box TTGCAA; -10 box GATAAT; weak evidence; PMID 14529615
- hhap6; -35 box TTCGCA; -10 box TATAAT; weak evidence; PMID 14529615
- ybaNp6; -35 box TTGTTA; -10 box TAAGCT; weak evidence; PMID 14529615
- ybaNp8; -35 box ATGAAA; -10 box TAAAGT; weak evidence; PMID 14529615
- fsrp5; -35 box TTGAAA; -10 box CATCAT; weak evidence; PMID 14529615
- fsrp6; -35 box TTGAAA; -10 box TAGACA; weak evidence; PMID 14529615
- ushAp6; -35 box TTGTCT; -10 box TATTTT; weak evidence; PMID 14529615
- ybaPp3; -35 box TTGATT; -10 box TATTCA; weak evidence; PMID 14529615
- ybaPp4; -35 box TTGATT; -10 box GATATT; weak evidence; PMID 14529615
- ybaQp3; -35 box TTGGAG; -10 box TATGAT; weak evidence; PMID 14529615
- cueRp6; -35 box TTGAAT; -10 box TAACAA; weak evidence; PMID 14529615
- ybbLp6; -35 box TTCCCC; -10 box TAAACT; weak evidence; PMID 14529615
- ybbOp4; -35 box CTGCCT; -10 box TATAAT; weak evidence; PMID 14529615
- rhsDp8; -35 box TTGAAT; -10 box GAATTT; weak evidence; PMID 14529615
- selUp4; -35 box TTGGCA; -10 box TATTGT; weak evidence; PMID 14529615
- selUp5; -35 box TTGGCA; -10 box GATATT; weak evidence; PMID 14529615
- fdrAp4; -35 box TTGATA; -10 box GATTTT; weak evidence; PMID 14529615
- ybcIp5; -35 box TTGCCT; -10 box TATCAA; weak evidence; PMID 14529615
- ybcJp3; -35 box TTGAAG; -10 box TACATT; weak evidence; PMID 14529615
- ybcJp4; -35 box TTGAAA; -10 box GAATAT; weak evidence; PMID 14529615
- ybcJp7; -35 box TTGATG; -10 box GAAAAT; weak evidence; PMID 14529615
- sfmAp4; -35 box TTGAAT; -10 box TATTCA; weak evidence; PMID 14529615
- sfmAp6; -35 box TTTACT; -10 box TAAAGT; weak evidence; PMID 14529615
- sfmCp4; -35 box TTGAAT; -10 box CAAAGT; weak evidence; PMID 14529615
- sfmCp5; -35 box TTGAAT; -10 box TAACAA; weak evidence; PMID 14529615
- ybcKp5; -35 box TTGCAA; -10 box TATTCA; weak evidence; PMID 14529615
- ybcKp7; -35 box TTGTTA; -10 box TATTCT; weak evidence; PMID 14529615
- ybcLp2; -35 box TTGCAT; -10 box TAATGA; weak evidence; PMID 14529615
- ybcLp7; -35 box TTGCAT; -10 box CATAAT; weak evidence; PMID 14529615
- ybcNp5; -35 box TTGATT; -10 box CATAAT; weak evidence; PMID 14529615
- insHp4; -35 box TTGACA; -10 box GAAGGT; weak evidence; PMID 14529615
- ybcWp7; -35 box TTCATA; -10 box TAATAT; weak evidence; PMID 14529615
- ybdJp2; -35 box CTGGAA; -10 box TAAAAT; weak evidence; PMID 14529615
- ybdJp4; -35 box TTGCCT; -10 box GACAAT; weak evidence; PMID 14529615
- entDp2; -35 box TTGCCA; -10 box GACCAT; weak evidence; PMID 14529615
- ybdHp7; -35 box TTGAAG; -10 box TAGTAT; weak evidence; PMID 14529615
- ybdLp3; -35 box TTGCCA; -10 box TATAGT; weak evidence; PMID 14529615
- ybdRp6; -35 box ATGAAC; -10 box TATAAT; weak evidence; PMID 14529615
- rnkp6; -35 box TTCAAA; -10 box TATCAT; weak evidence; PMID 14529615
- citTp6; -35 box TTTAAT; -10 box TAAATT; weak evidence; PMID 14529615
- crcBp3; -35 box TTGCCA; -10 box TAAAAT; weak evidence; PMID 14529615
- tatEp3; -35 box TTGATT; -10 box TATTGT; weak evidence; PMID 14529615
- ybeFp4; -35 box TTGATT; -10 box TATGGT; weak evidence; PMID 14529615
- ybeFp5; -35 box TTTACA; -10 box TATATT; weak evidence; PMID 14529615
- ybeFp7; -35 box TTTAAA; -10 box TAAAAT; weak evidence; PMID 14529615
- lipBp3; -35 box TTGAAA; -10 box CAAAAT; weak evidence; PMID 14529615
- dacAp3; -35 box ATGCCT; -10 box TATAGT; weak evidence; PMID 14529615
- rlpAp7; -35 box TTGTAA; -10 box GAAAAT; weak evidence; PMID 14529615
- ybeQp5; -35 box TTACGC; -10 box TATAAT; weak evidence; PMID 14529615
- ybeQp8; -35 box TTAGCC; -10 box TATACT; weak evidence; PMID 14529615
- ybeQp11; -35 box TTTTTT; -10 box TATAAT; weak evidence; PMID 14529615
- ybeQp12; -35 box TTTTCT; -10 box TAAAAT; weak evidence; PMID 14529615
- ybeRp5; -35 box TTTCCT; -10 box TATTAT; weak evidence; PMID 14529615
- ybeRp6; -35 box TTGCGT; -10 box TATTAT; weak evidence; PMID 14529615
- ybeTp8; -35 box TTGACG; -10 box GAAAAT; weak evidence; PMID 14529615
- ybeUp4; -35 box TTTATT; -10 box TATACT; weak evidence; PMID 14529615
- hscCp5; -35 box TTGATT; -10 box GAAATT; weak evidence; PMID 14529615
- insHp5; -35 box TTGGCA; -10 box TATACA; weak evidence; PMID 14529615
- kdpEp3; -35 box TTGATA; -10 box TAAAGA; weak evidence; PMID 14529615
- dtpDp5; -35 box TTGCAT; -10 box CAAAGT; weak evidence; PMID 14529615
- dtpDp6; -35 box TTGCAT; -10 box TATCAA; weak evidence; PMID 14529615
- dtpDp8; -35 box TTTATA; -10 box TATATT; weak evidence; PMID 14529615
- ybgOp3; -35 box CTGACA; -10 box TATTAT; weak evidence; PMID 14529615
- ybgCp5; -35 box TTCCCA; -10 box TATAGT; weak evidence; PMID 14529615
- tolBp6; -35 box TTGTCA; -10 box TAAACT; weak evidence; PMID 14529615
- zitBp1; -35 box TTCACT; -10 box TAAAGT; weak evidence; PMID 14529615
- zitBp2; -35 box TTTAAT; -10 box TATGAT; weak evidence; PMID 14529615
- ybgSp5; -35 box CTGAAA; -10 box TATATT; weak evidence; PMID 14529615
- ybgSp7; -35 box TTGTCG; -10 box TACAAT; weak evidence; PMID 14529615
- ybhAp6; -35 box TTGCTG; -10 box TAAACT; weak evidence; PMID 14529615
- ybhAp10; -35 box TTGCAT; -10 box TAAAAT; weak evidence; PMID 14529615
- ybhDp2; -35 box TTAAAA; -10 box TATGGT; weak evidence; PMID 14529615
- ybhDp5; -35 box TTAATT; -10 box TAAAAT; weak evidence; PMID 14529615
- ybhHp7; -35 box ATGAAA; -10 box TAAAGT; weak evidence; PMID 14529615
- ybhBp2; -35 box TTACCT; -10 box TATTCT; weak evidence; PMID 14529615
- ybhMp7; -35 box TTTAAA; -10 box TATTTT; weak evidence; PMID 14529615
- mcbAp5 (first gene mcbA, DUF1471 domain-containing protein McbA); -35 box TTGATT; -10 box TATCGT; weak evidence; PMID 14529615
- rlmFp7; -35 box ATGACA; -10 box TATGAT; weak evidence; PMID 14529615
- ybiOp2; -35 box TTTAAA; -10 box TATACT; weak evidence; PMID 14529615
- rhtAp8; -35 box TTTCCA; -10 box TAAATT; weak evidence; PMID 14529615
- mntRp4; -35 box TTGTAC; -10 box TACAAT; weak evidence; PMID 14529615
- mntRp5; -35 box TTACAT; -10 box TATTAT; weak evidence; PMID 14529615
- mntRp6; -35 box TTACAT; -10 box TATATT; weak evidence; PMID 14529615
- ybiUp6; -35 box TTGCAT; -10 box TATATT; weak evidence; PMID 14529615
- ybiUp7; -35 box TTGCAT; -10 box TATTGT; weak evidence; PMID 14529615
- ybiVp5; -35 box TTTCAT; -10 box TATAAT; weak evidence; PMID 14529615
- yliEp6; -35 box TTGCAG; -10 box TATTTT; weak evidence; PMID 14529615
- bssRp5; -35 box TTGCAA; -10 box GAGGAT; weak evidence; PMID 14529615
- ybjLp10; -35 box TTGATA; -10 box TAGTAA; weak evidence; PMID 14529615
- ybjLp12; -35 box TTGATA; -10 box TAAAAT; weak evidence; PMID 14529615
- ybjMp4; -35 box TTCATT; -10 box TAAAGT; weak evidence; PMID 14529615
- ybjMp8; -35 box TTGAAA; -10 box TAATGT; weak evidence; PMID 14529615
- ybjOp5; -35 box GTGCAA; -10 box TAAAAT; weak evidence; PMID 14529615
- ybjSp3; -35 box TTGATG; -10 box TATTTT; weak evidence; PMID 14529615
- aqpZp3; -35 box GTGAAT; -10 box TAAAAT; weak evidence; PMID 14529615
- clpSp6; -35 box TTGACA; -10 box TATGAA; weak evidence; PMID 14529615
- aatp5; -35 box TTACCA; -10 box TATTAT; weak evidence; PMID 14529615
- ycaDp6; -35 box TTGACA; -10 box CATGAT; weak evidence; PMID 14529615
- ycaMp2; -35 box TTGCTT; -10 box TAAAAA; weak evidence; PMID 14529615
- ycaMp3; -35 box TTTAAA; -10 box TAATTT; weak evidence; PMID 14529615
- ycaMp4; -35 box TTCCAA; -10 box TAAAAT; weak evidence; PMID 14529615
- ycaMp5; -35 box TTTAAA; -10 box TATAAT; weak evidence; PMID 14529615
- ycaKp3; -35 box TTGATT; -10 box GAAAGT; weak evidence; PMID 14529615
- ycaKp5; -35 box TTTACA; -10 box TAAAGT; weak evidence; PMID 14529615
- pflAp8; -35 box TTGACT; -10 box TACAAT; weak evidence; PMID 14529615
- ycaLp6; -35 box TTGATA; -10 box TAATCA; weak evidence; PMID 14529615
- ycaLp9; -35 box TTGTCA; -10 box TAATAT; weak evidence; PMID 14529615
- ycaIp7; -35 box TTGAAC; -10 box TAAATT; weak evidence; PMID 14529615
- ssuBp3; -35 box TTGCAA; -10 box TATTAT; weak evidence; PMID 14529615
- elfAp7; -35 box TTGATT; -10 box TATTGT; weak evidence; PMID 14529615
- elfAp8; -35 box TTGATT; -10 box TATTAT; weak evidence; PMID 14529615
- ycbWp4; -35 box TTGCTT; -10 box TATTGT; weak evidence; PMID 14529615
- ycbWp6; -35 box TTTATT; -10 box TATATT; weak evidence; PMID 14529615
- rmfp4; -35 box TTGCCT; -10 box TAACGT; weak evidence; PMID 14529615
- rmfp5; -35 box TTGTAA; -10 box TATGTT; weak evidence; PMID 14529615
- ycbZp4; -35 box TTGATA; -10 box TACCGT; weak evidence; PMID 14529615
- yccSp2; -35 box TTCCTG; -10 box TAAAAT; weak evidence; PMID 14529615
- yccTp5; -35 box TTAAAG; -10 box TATTAT; weak evidence; PMID 14529615
- rlmIp4; -35 box TTGCAA; -10 box GACAAT; weak evidence; PMID 14529615
- yccXp4; -35 box TTGCAA; -10 box TAAGGA; weak evidence; PMID 14529615
- yccXp5; -35 box TTGGCT; -10 box TAATTT; weak evidence; PMID 14529615
- gfcDp3; -35 box TTGCAG; -10 box TATGGT; weak evidence; PMID 14529615
- cspHp9; -35 box CTGATA; -10 box TAAACT; weak evidence; PMID 14529615
- cspHp10; -35 box TTCAAA; -10 box GATAAT; weak evidence; PMID 14529615
- ymcEp3; -35 box TTGTAA; -10 box TAACGT; weak evidence; PMID 14529615
- torSp5; -35 box TTGCGA; -10 box TAAAGT; weak evidence; PMID 14529615
- efeOp1; -35 box TTGCTT; -10 box GATAGT; weak evidence; PMID 14529615
- ghrAp6; -35 box TTGCCA; -10 box TATGCT; weak evidence; PMID 14529615
- ycdZp4 (first gene ycdZ, inner membrane protein YcdZ); -35 box CTGCAA; -10 box TAAAAT; weak evidence; PMID 14529615
- ymdAp5; -35 box TTTAAA; -10 box GAAAAT; weak evidence; PMID 14529615
- ymdAp7; -35 box TTGAAA; -10 box GAATCT; weak evidence; PMID 14529615
- ymdBp3; -35 box TTGATA; -10 box TAATGA; weak evidence; PMID 14529615
- yceOp8; -35 box ATGATA; -10 box TATTAT; weak evidence; PMID 14529615
- grxBp2; -35 box TTGCTT; -10 box GATACT; weak evidence; PMID 14529615
- grxBp4; -35 box TTGATA; -10 box CATACT; weak evidence; PMID 14529615
- yceHp4; -35 box TTGAAA; -10 box GACTAT; weak evidence; PMID 14529615
- yceQp6; -35 box TTGATT; -10 box TAACTT; weak evidence; PMID 14529615
- yceFp6; -35 box TTGCAT; -10 box TAACGT; weak evidence; PMID 14529615
- yceFp7; -35 box CTGCAA; -10 box TAAAAT; weak evidence; PMID 14529615
- hinTp1; -35 box TTGAAA; -10 box GACCAT; weak evidence; PMID 14529615
- hinTp2; -35 box TTGAAA; -10 box CATACT; weak evidence; PMID 14529615
- hinTp3; -35 box TTGAAA; -10 box TACTCT; weak evidence; PMID 14529615
- ycfJp3; -35 box TTGAAG; -10 box TACACT; weak evidence; PMID 14529615
- comRp3; -35 box GTGAAC; -10 box TATAAT; weak evidence; PMID 14529615
- bhsAp8; -35 box TTTAAA; -10 box TATAAA; weak evidence; PMID 14529615
- bhsAp9 (first gene bhsA, DUF1471 domain-containing multiple stress resistance outer membrane protein BhsA); -35 box TTGTAT; -10 box TATCAT; strong evidence; PMID 14529615, 22751503
- lolCp5; -35 box TTTACC; -10 box TATACT; weak evidence; PMID 14529615
- nagKp3; -35 box TTGGTA; -10 box TAATAT; weak evidence; PMID 14529615
- potDp5; -35 box TTGCCA; -10 box TAAAAC; weak evidence; PMID 14529615
- potDp6; -35 box TTGCCA; -10 box GATAAA; weak evidence; PMID 14529615
- ycfDp4; -35 box TTCACG; -10 box TATAAT; weak evidence; PMID 14529615
- ymfDp5; -35 box TTTTAT; -10 box TATTAT; weak evidence; PMID 14529615
- ymfDp6; -35 box TTGACA; -10 box GAAAGT; weak evidence; PMID 14529615
- ymfDp7; -35 box TTGAAG; -10 box TATTCT; weak evidence; PMID 14529615
- litp8; -35 box TTCCCA; -10 box TATTCT; weak evidence; PMID 14529615
- litp9; -35 box CTGAAG; -10 box TATACT; weak evidence; PMID 14529615
- ymfJp6; -35 box ATGAAC; -10 box TATACT; weak evidence; PMID 14529615
- ymfJp8; -35 box TTGACA; -10 box CATAAT; weak evidence; PMID 14529615
- ymfJp10; -35 box TTGACA; -10 box TAATGT; weak evidence; PMID 14529615
- cohEp8; -35 box TTGAAA; -10 box TACCTT; weak evidence; PMID 14529615
- cohEp9; -35 box TTAAAG; -10 box TACAAT; weak evidence; PMID 14529615
- croEp5; -35 box TTGAAG; -10 box TAATAT; weak evidence; PMID 14529615
- pinEp1; -35 box TTGCCA; -10 box GAAAAA; weak evidence; PMID 14529615
- mcrAp8; -35 box TTGCAA; -10 box TAGTAT; weak evidence; PMID 14529615
- mcrAp9; -35 box TTGCAA; -10 box TATTGT; weak evidence; PMID 14529615
- ycgXp4; -35 box TTTATC; -10 box TATAAT; weak evidence; PMID 14529615
- ycgXp5; -35 box TTGCAA; -10 box GATATT; weak evidence; PMID 14529615
- bluFp7; -35 box TTGCAT; -10 box TATACA; weak evidence; PMID 14529615
- ymgFp7; -35 box TTGCCT; -10 box CATTAT; weak evidence; PMID 14529615
- ymgFp10; -35 box TTACTA; -10 box TATAAT; weak evidence; PMID 14529615
- ymgFp11; -35 box TTGCCT; -10 box TATTTT; weak evidence; PMID 14529615
- ycgJp5; -35 box TTAATA; -10 box TATCAT; weak evidence; PMID 14529615
- ycgNp3; -35 box TTGCAT; -10 box TAAGGT; weak evidence; PMID 14529615
- ycgNp5; -35 box TTGACA; -10 box TACTTT; weak evidence; PMID 14529615
- dsbBp6; -35 box TTGATA; -10 box TATAAA; weak evidence; PMID 14529615
- nhaBp7; -35 box TTGCCT; -10 box TAAGCT; weak evidence; PMID 14529615
- cvrAp6; -35 box TTGACG; -10 box TAAAAT; weak evidence; PMID 14529615
- emtAp4; -35 box TTGCTG; -10 box TATCAT; weak evidence; PMID 14529615
- ycgVp9; -35 box TTGTAA; -10 box TATTAA; weak evidence; PMID 14529615
- ycgVp10; -35 box TTGTAA; -10 box TATATT; weak evidence; PMID 14529615
- ldrAp8; -35 box TTGCAA; -10 box GAAGAT; weak evidence; PMID 14529615
- rdlAp5; -35 box TTGTAA; -10 box TATTCT; weak evidence; PMID 14529615
- ldrBp5; -35 box TTGCAA; -10 box GAAGAT; weak evidence; PMID 14529615
- rdlBp4; -35 box TTGTAA; -10 box TATTCT; weak evidence; PMID 14529615
- ldrCp4; -35 box TTGCAA; -10 box GAAGAT; weak evidence; PMID 14529615
- rdlCp3; -35 box TTGTAA; -10 box TATTCT; weak evidence; PMID 14529615
- tprp1; -35 box TTCCCA; -10 box TATTCT; weak evidence; PMID 14529615
- purUp3; -35 box TTGAAA; -10 box TATTGA; weak evidence; PMID 14529615
- purUp4; -35 box TTGAAA; -10 box TACTAT; weak evidence; PMID 14529615
- purUp5; -35 box TTGAAA; -10 box TATATT; weak evidence; PMID 14529615
- tdkp8; -35 box CTGAAA; -10 box TAAACT; weak evidence; PMID 14529615
- yciUp4; -35 box TTGGCA; -10 box TAGTCT; weak evidence; PMID 14529615
- yciUp6; -35 box TTGATA; -10 box TAAATT; weak evidence; PMID 14529615
- yciEp2; -35 box TTGCCA; -10 box GACGCT; weak evidence; PMID 14529615
- trpAp4; -35 box TTGAAA; -10 box TAAAGA; weak evidence; PMID 14529615
- trpAp5; -35 box TTGAAA; -10 box GATAAA; weak evidence; PMID 14529615
- yciNp5; -35 box TTGCCA; -10 box CACACT; weak evidence; PMID 14529615
- yciNp10; -35 box TTGTCT; -10 box TAGACT; weak evidence; PMID 14529615
- yciNp11; -35 box TTGACG; -10 box TAAAAT; weak evidence; PMID 14529615
- ymiAp6; -35 box TTTCTT; -10 box TATGAT; weak evidence; PMID 14529615
- ymiAp7; -35 box TTGAAT; -10 box TAAATT; weak evidence; PMID 14529615
- pgpBp4; -35 box TTGCCA; -10 box TAATCA; weak evidence; PMID 14529615
- pgpBp6; -35 box TTGGCA; -10 box TAAGCT; weak evidence; PMID 14529615
- pgpBp7; -35 box TTTCCT; -10 box TATGAT; weak evidence; PMID 14529615
- ycjMp3; -35 box TTGACA; -10 box TAGTCT; weak evidence; PMID 14529615
- ycjWp2; -35 box TTGTCA; -10 box TAAGAT; weak evidence; PMID 14529615
- mpaAp2; -35 box TTGAAG; -10 box CAAAAT; weak evidence; PMID 14529615
- mppAp9; -35 box TTGATA; -10 box GATGCT; weak evidence; PMID 14529615
- mppAp13; -35 box TTTACA; -10 box GATACT; weak evidence; PMID 14529615
- ttcAp5; -35 box TTGAAT; -10 box CAAAGT; weak evidence; PMID 14529615
- ydaEp5; -35 box TTCATT; -10 box TATGAT; weak evidence; PMID 14529615
- racRp3; -35 box TTGCCT; -10 box GAGAAT; weak evidence; PMID 14529615
- racRp4; -35 box TTGACG; -10 box TACGCT; weak evidence; PMID 14529615
- racRp5; -35 box TTGCCT; -10 box GAATAT; weak evidence; PMID 14529615
- ydaSp2; -35 box TTGCTT; -10 box TACATT; weak evidence; PMID 14529615
- ydaSp4; -35 box TTACCA; -10 box TATTCT; weak evidence; PMID 14529615
- ydaSp6; -35 box TTGACA; -10 box TAATAT; weak evidence; PMID 14529615
- trkGp1; -35 box ATCTAA; -10 box TATAAT; weak evidence; PMID 14529615
- trkGp7; -35 box TTTAAA; -10 box TATGAT; weak evidence; PMID 14529615
- trkGp8; -35 box TTAAAT; -10 box TAATAT; weak evidence; PMID 14529615
- ynaKp4; -35 box TTGACT; -10 box TAACTT; weak evidence; PMID 14529615
- ynaKp6; -35 box TTGTTT; -10 box TAATAT; weak evidence; PMID 14529615
- ynaKp8; -35 box TTGGCG; -10 box TATAAT; weak evidence; PMID 14529615
- ynaKp10; -35 box TTGAAA; -10 box TATTGT; weak evidence; PMID 14529615
- ompNp3; -35 box ATAACG; -10 box TATAAT; weak evidence; PMID 14529615
- ompNp4; -35 box TTGATT; -10 box TAACAA; weak evidence; PMID 14529615
- ompNp6; -35 box TTAAAA; -10 box TATTAT; weak evidence; PMID 14529615
- ydbHp9; -35 box TTGAAT; -10 box TATTTT; weak evidence; PMID 14529615
- pdxIp1; -35 box TTCGCA; -10 box TATACT; weak evidence; PMID 14529615
- ynbAp5; -35 box TTGATG; -10 box TAATGT; weak evidence; PMID 14529615
- ydcFp3; -35 box TTTCAG; -10 box TATTAT; weak evidence; PMID 14529615
- cybBp6; -35 box TTGAGA; -10 box GAAAAT; weak evidence; PMID 14529615
- mokBp3; -35 box TTGGAA; -10 box TAAACT; weak evidence; PMID 14529615
- sokBp3; -35 box TTGCCG; -10 box TAAGAT; weak evidence; PMID 14529615
- ydcIp4; -35 box TTGTTA; -10 box TATCAT; weak evidence; PMID 14529615
- ydcJp10; -35 box CTGACA; -10 box TATGAT; weak evidence; PMID 14529615
- ydcJp11; -35 box TTGATT; -10 box TATTAT; weak evidence; PMID 14529615
- opgDp7; -35 box TTGCAA; -10 box TACAAA; weak evidence; PMID 14529615
- opgDp9; -35 box TTGGAT; -10 box TAGAGT; weak evidence; PMID 14529615
- ydcLp1; -35 box TTGACT; -10 box GAAAAA; weak evidence; PMID 14529615
- ydcLp4; -35 box TTGACT; -10 box GACTAT; weak evidence; PMID 14529615
- ydcLp5; -35 box TTGCTA; -10 box TAATCA; weak evidence; PMID 14529615
- ydcLp6; -35 box TTGCTA; -10 box TATAAT; weak evidence; PMID 14529615
- ydcNp5; -35 box TTGTCC; -10 box TAAACT; weak evidence; PMID 14529615
- ydcPp2; -35 box TTCGCA; -10 box TAAAAT; weak evidence; PMID 14529615
- ydcSp7; -35 box TTGACT; -10 box TACAGA; weak evidence; PMID 14529615
- ydcSp9; -35 box TTTAAT; -10 box TAATAT; weak evidence; PMID 14529615
- yncLp4; -35 box TTGCCC; -10 box TATTAT; weak evidence; PMID 14529615
- ydcXp7; -35 box TTTTAT; -10 box TATAGT; weak evidence; PMID 14529615
- ydcYp3; -35 box TTGACG; -10 box TATCAT; weak evidence; PMID 14529615
- pptAp6; -35 box TTGCTA; -10 box TAAGGT; weak evidence; PMID 14529615
- yddJp5; -35 box ATCAAA; -10 box TAAAAT; weak evidence; PMID 14529615
- yddJp6; -35 box TTGATT; -10 box TATCAA; weak evidence; PMID 14529615
- maeAp3; -35 box ATGGTG; -10 box TATACT; weak evidence; PMID 14529615
- yddWp6; -35 box TTGACT; -10 box GAGAAT; weak evidence; PMID 14529615
- ydeNp3; -35 box ATGATC; -10 box TAAAAT; weak evidence; PMID 14529615
- ydeNp (first gene ydeN, putative sulfatase YdeN); -35 box TTACAT; -10 box TAAAAT; strong evidence; PMID 14529615, 24272778
- yneEp7; -35 box TTACAA; -10 box TATCAT; weak evidence; PMID 14529615
- yneJp5; -35 box TTTACT; -10 box TAATAT; weak evidence; PMID 14529615
- yneKp5; -35 box TTGATA; -10 box TATATA; weak evidence; PMID 14529615
- ydeEp1; -35 box TTGCCA; -10 box TAAAAC; weak evidence; PMID 14529615
- ydeEp4; -35 box ATTAAT; -10 box TATACT; weak evidence; PMID 14529615
- ydeIp5 (first gene ydeI, BOF family protein YdeI); -35 box TTTAAA; -10 box TATTCT; weak evidence; PMID 14529615
- ydeIp6; -35 box TTGGCA; -10 box TATAAA; weak evidence; PMID 14529615
- ynfNp5; -35 box TTGCTT; -10 box GATACT; weak evidence; PMID 14529615
- ynfNp6; -35 box TTGTAA; -10 box TAATAT; weak evidence; PMID 14529615
- cspFp6; -35 box TTGAAC; -10 box TATTTT; weak evidence; PMID 14529615
- cspFp7; -35 box CTGAAA; -10 box TAAACT; weak evidence; PMID 14529615
- remp2; -35 box TTGAAG; -10 box TAGAAT; weak evidence; PMID 14529615
- ydfAp8 (first gene ydfA, Qin prophage; DUF1391 domain-containing protein YdfA); -35 box TTGACC; -10 box TAATCT; strong evidence; PMID 14529615, 1691299
- ynfAp5; -35 box TTGATG; -10 box TATACA; weak evidence; PMID 14529615
- ynfKp5; -35 box TTTCAA; -10 box TATATT; weak evidence; PMID 14529615
- ynfKp6; -35 box TTGATT; -10 box TAACAT; weak evidence; PMID 14529615
- ynfLp6; -35 box TTGCTA; -10 box TATACA; weak evidence; PMID 14529615
- ynfMp4; -35 box TTTAAA; -10 box TAATAT; weak evidence; PMID 14529615
- ynfMp5; -35 box TTAAAA; -10 box TATATT; weak evidence; PMID 14529615
- ydgCp3; -35 box TTTCTA; -10 box TATTCT; weak evidence; PMID 14529615
- uidCp5; -35 box TTGCGG; -10 box TATTAT; weak evidence; PMID 14529615
- uidCp6; -35 box TTGCCT; -10 box TATGCT; weak evidence; PMID 14529615
- addp6 (first gene add, adenosine deaminase); -35 box GTGGAT; -10 box TATAAT; weak evidence; PMID 14529615
- ydgJp6; -35 box TTGGAA; -10 box TAAGTT; weak evidence; PMID 14529615
- cnup7; -35 box TTGCCA; -10 box TAATAA; weak evidence; PMID 14529615
- cnup8; -35 box CTGAAT; -10 box TATTAT; weak evidence; PMID 14529615
- cnup9; -35 box TTGTCG; -10 box TATTAT; weak evidence; PMID 14529615
- cnup10; -35 box TTGTCA; -10 box TACTCT; weak evidence; PMID 14529615
- anmKp9; -35 box TTGAAG; -10 box TAAAAA; weak evidence; PMID 14529615
- slyAp10; -35 box TTGCAT; -10 box CAAAGT; weak evidence; PMID 14529615
- slyAp13; -35 box TTGCTG; -10 box TAATAT; weak evidence; PMID 14529615
- slyAp14; -35 box TTAGCA; -10 box TATTCT; weak evidence; PMID 14529615
- ydhFp3; -35 box ATCACT; -10 box TATACT; weak evidence; PMID 14529615
- ydhLp3; -35 box TTAACA; -10 box TAATCT; weak evidence; PMID 14529615
- ydhCp5; -35 box TTGAAA; -10 box TACCGT; weak evidence; PMID 14529615
- ydhCp6; -35 box TTCACA; -10 box TACACT; weak evidence; PMID 14529615
- ribCp5; -35 box ATAACA; -10 box TATACT; weak evidence; PMID 14529615
- mdtKp9; -35 box TTCACT; -10 box TACAAT; weak evidence; PMID 14529615
- fumDp5; -35 box TTGTTT; -10 box TATGCT; weak evidence; PMID 14529615
- sufEp3; -35 box TTTAAT; -10 box TATGAT; weak evidence; PMID 14529615
- rydBp2; -35 box TTGCCT; -10 box GATCCT; weak evidence; PMID 14529615
- ydiHp3; -35 box TTATCT; -10 box TATACT; weak evidence; PMID 14529615
- ydiNp6; -35 box ATGACA; -10 box TAAACT; weak evidence; PMID 14529615
- ppsRp6; -35 box TTGAAG; -10 box TAACGT; weak evidence; PMID 14529615
- ppsRp8; -35 box ATGAAA; -10 box TAAAAT; weak evidence; PMID 14529615
- ydiEp5; -35 box TTGATA; -10 box TATCAA; weak evidence; PMID 14529615
- nlpCp5; -35 box TTGAAA; -10 box TAAATT; weak evidence; PMID 14529615
- ydiYp11; -35 box TTTAAA; -10 box TATAAA; weak evidence; PMID 14529615
- ydiYp12; -35 box TTGCTA; -10 box TATAAT; weak evidence; PMID 14529615
- yniAp5; -35 box TTTACA; -10 box TATGAT; weak evidence; PMID 14529615
- ydjOp7; -35 box TTCATC; -10 box TAAACT; weak evidence; PMID 14529615
- ydjOp9; -35 box TTGTAA; -10 box GATAAT; weak evidence; PMID 14529615
- ydjOp10; -35 box TTTTCT; -10 box TAAAAT; weak evidence; PMID 14529615
- ynjIp4; -35 box TTGGAT; -10 box TAAAAT; weak evidence; PMID 14529615
- ynjIp5; -35 box TTGCAT; -10 box TAAAGT; weak evidence; PMID 14529615
- sppAp6; -35 box TTGATT; -10 box TATTCA; weak evidence; PMID 14529615
- ydjEp6; -35 box TTATTT; -10 box TAAAAT; weak evidence; PMID 14529615
- ydjFp7; -35 box TTGAAA; -10 box GATAAT; weak evidence; PMID 14529615
- msrBp6 (first gene msrB, methionine sulfoxide reductase B); -35 box TTGCCA; -10 box TAGAAT; strong evidence; PMID 14529615, 23671689
- yeaIp5; -35 box TTTAAA; -10 box TAATTT; weak evidence; PMID 14529615
- yeaJp6; -35 box TTGCAT; -10 box TAAATT; weak evidence; PMID 14529615
- yeaMp6; -35 box TTTATT; -10 box TAAAAT; weak evidence; PMID 14529615
- yeaNp9; -35 box TTGATT; -10 box TAAGGT; weak evidence; PMID 14529615
- yeaOp3; -35 box TTGCCA; -10 box GATTTT; weak evidence; PMID 14529615
- yoaFp10; -35 box TTGGCA; -10 box GATAAT; weak evidence; PMID 14529615
- yeaPp3; -35 box TTGTTT; -10 box TATCAT; weak evidence; PMID 14529615
- leuEp4; -35 box TTTAAT; -10 box GATAAT; weak evidence; PMID 14529615
- dmlRp3; -35 box ATCAAA; -10 box TATAAT; weak evidence; PMID 14529615
- yoaBp4; -35 box TTTGCA; -10 box TATAAT; weak evidence; PMID 14529615
- yoaCp6; -35 box TTGATA; -10 box TATATA; weak evidence; PMID 14529615
- rlmAp9; -35 box TTGCCC; -10 box TACACT; weak evidence; PMID 14529615
- cspCp8; -35 box TTGAAT; -10 box TATATT; weak evidence; PMID 14529615
- yobHp4; -35 box TTGCTT; -10 box TACGAT; weak evidence; PMID 14529615
- kdgRp9; -35 box TTGCGA; -10 box TATAAT; weak evidence; PMID 14529615
- yebQp4; -35 box TTTATA; -10 box TATTAT; weak evidence; PMID 14529615
- yebQp5; -35 box TTTATA; -10 box TATAAT; weak evidence; PMID 14529615
- yebSp5; -35 box TTAAAG; -10 box TAAAAT; weak evidence; PMID 14529615
- yebSp6; -35 box TTGTCT; -10 box TAAAAT; weak evidence; PMID 14529615
- yebVp6; -35 box TTGACT; -10 box TAGGCT; weak evidence; PMID 14529615
- yebWp6; -35 box TTGTCC; -10 box TAAAAT; weak evidence; PMID 14529615
- holEp4; -35 box TTTACA; -10 box TAATGT; weak evidence; PMID 14529615
- holEp5; -35 box TTGTAA; -10 box TAACCT; weak evidence; PMID 14529615
- holEp6; -35 box TTGCCA; -10 box TAACTT; weak evidence; PMID 14529615
- yobBp5; -35 box TTAAAT; -10 box TACACT; weak evidence; PMID 14529615
- purTp3; -35 box ATAAAG; -10 box TATACT; weak evidence; PMID 14529615
- yebKp2; -35 box TTGTCA; -10 box TAATAT; weak evidence; PMID 14529615
- ruvBp3; -35 box TTGCCG; -10 box TATAAA; weak evidence; PMID 14529615
- yecDp7; -35 box TTGCTA; -10 box TAAAAA; weak evidence; PMID 14529615
- yecDp8; -35 box CTGAAT; -10 box TATACT; weak evidence; PMID 14529615
- cutCp2; -35 box TTGCCA; -10 box TAAGGA; weak evidence; PMID 14529615
